A KEGG ortholog group

The ortholog described above: transmembrane protein 117
KEGG ortholog K28419
Symbol: TMEM117

Genes in model organisms
- Homo sapiens (human): TMEM117
- Rattus norvegicus (rat): Tmem117
